Gastrodia tuber (JP19)
KEGG drug D06765

Properties:
- Source: Gastrodia elata
- Component: Vanillin, Vanillyl alcohol, Gastrodin, p-Hydroxybenzyl alcohol, p-Hydroxybenzaldehyde, Parishin B, Parishin C

Efficacy:
- Analgesic, Antispasmodic

Classification:
- Therapeutic category of drugs in Japan > 5  Crude drugs and Chinese medicine formulations > 51  Crude drugs > 510  Crude drugs > 5100  Crude drugs
- Risk category of Japanese OTC drugs > Second-class OTC drugs > Crude drugs > Gastrodia tuber
- Risk category of Japanese OTC drugs > Third-class OTC drugs > Crude drugs > Gastrodia tuber
- Traditional Chinese Medicine in Japan > Crude drugs > Drugs for Qi > Sedative drugs
- Crude drugs > Monocot plants > Orchidaceae (orchid family)
- Drugs listed in the Japanese Pharmacopoeia > Crude drugs

Comment:
- Orchidaceae (orchid family) Gastrodia tuber
- Major component: Vanillyl alcohol
- Therapeutic category: 5100
- Product: D06765<JP>

Cross-references:
- PubChem: 47208416
